E3 ubiquitin ligase: Bre1
Species: Drosophila melanogaster
Database: UbiBrowser, known E3 ligase substrates
Description: E3 family: RING

Substrates (1):
- His2B: PMID 22199232
